EC 4.4.1.10: cysteine lyase

Reaction catalysed:
- sulfite + L-cysteine = L-cysteate + hydrogen sulfide
Comments:
- Can use a second molecule of cysteine (producing lanthionine) or other alkyl thiols as replacing agents.
Class: Lyases (EC 4.-.-.-) > Carbon-sulfur lyases (EC 4.4.-.-) > Carbon-sulfur lyases (EC 4.4.1.-)
Rhea reactions: sulfite + L-cysteine = L-cysteate + hydrogen sulfide (RHEA:20916)
